Srebf2, sterol regulatory element binding transcription factor 2 (Rattus norvegicus)

Lipid-related gene in the LIPID MAPS Proteome Database (LMP013185). Gene ID 300095. UniProt Q3T1I5.

Synonyms: SREBP2; SREBP-2; Srebf2_retired;
Map Location: 7q34
Summary: transcription factor; may be involved in spermatogenesis [RGD, Feb 2006]
Function: Transcriptional activator required for lipid homeostasis. Regulates transcription of the LDL receptor gene as well as the cholesterol and to a lesser degree the fatty acid synthesis pathway (By similarity). Binds the sterol regulatory element 1 (SRE-1) (5'-ATCACCCCAC-3') found in the flanking region of the LDRL and HMG-CoA synthase genes (By similarity)
Ptm: At low cholesterol the SCAP/SREBP complex is recruited into COPII vesicles for export from the ER. In the Golgi complex SREBPs are cleaved sequentially by site-1 and site-2 protease. The first cleavage by site-1 protease occurs within the luminal loop, the second cleavage by site-2 protease occurs within the first transmembrane domain and releases the transcription factor from the Golgi membrane. Apoptosis triggers cleavage by the cysteine proteases caspase-3 and caspase-7 (By similarity)
Ptm: Phosphorylated by AMPK, leading to suppress protein processing and nuclear translocation, and repress target gene expression
Similarity: Belongs to the SREBP family
Similarity: Contains 1 bHLH (basic helix-loop-helix) domain
Subcellular Location: Endoplasmic reticulum membrane ; Multi-pass membrane protein . Golgi apparatus membrane ; Multi-pass membrane protein . Cytoplasmic vesicle, COPII-coated vesicle membrane ; Multi-pass membrane protein . Note=Moves from the endoplasmic reticulum to the Golgi in the absence of sterols
Subcellular Location: Processed sterol regulatory element-binding protein 2: Nucleus {ECO:0000250 UniProtKB:Q12772, ECO:0000255 PROSITE-ProRule:PRU00981}.
Subunit: Forms a tight complex with SCAP in the ER membrane. Efficient DNA binding of the soluble transcription factor fragment requires dimerization with another bHLH protein. Interacts with LMNA. Component of SCAP/SREBP complex composed of SREBF2, SCAP and RNF139; the complex hampers the interaction between SCAP and SEC24B, thereby reducing SREBF2 proteolytic processing. Interacts (via C-terminal domain) with RNF139 (By similarity)
GO function: chromatin binding (IDA); sequence-specific DNA binding (IDA)
GO process: aging (IEP); cholesterol metabolic process (IEA); lipid biosynthetic process (TAS); positive regulation of transcription, DNA-templated (IMP); positive regulation of transcription from RNA polymerase II promoter (IDA); response to drug (IEP); response to hormone (IMP); response to lead ion (IEP); response to lipid (IEP); spermatogenesis (IEP); transcription, DNA-templated (IEA)
GO component: cytoplasm (IDA); cytoplasmic vesicle (IEA); dendrite (IDA); endoplasmic reticulum (IEA); Golgi apparatus (IEA); integral component of membrane (IEA); intracellular membrane-bounded organelle (IDA); nucleus (IDA)
Domains: Immunoglobulin/major histocompatibility complex, conserved site; Myc-type, basic helix-loop-helix (bHLH) domain